SynGO synapse annotation of Abl1
GO-CAM causal activity model. Organism: Rattus norvegicus.
Rationale: Fig.1: "c-Abl is present in synaptic sites in cultured hippocampal neurons" - "To test whether c-Abl is present at synaptic sites in cultured neurons, we examined the colocalization with the presynaptic marker Syn I. As observed in Figure 1B, at 14 DIV, c-Abl clusters are apposed closely to Syn I puncta, suggesting that this kinase is mainly distributed postsynaptically (Fig. 1B) as reported previously in hippocampal Schaffer collateral-CA1 synapse (Moresco et al., 2003)...Along the dendritic shaft, we observed that GFP-c-Abl-WT clusters colocalize with PSD-95 puncta in close apposition to Syn I (Fig. 1C). The Mander's overlap coefficient (R) shows that c-Abl distribution presents a higher overlap degree with PSD-95 rather than Syn I (RPSD-95 = 0.6343 ± 0.01 vs RSyn I = 0.3517 ± 0.02). These results strongly suggest that c-Abl is mainly localized on postsynaptic structures." Fig.4: "c-Abl interacts with PSD-95" - "The immunoprecipitation with anti-c-Abl antibody followed by PSD-95 immunoblot showed that this postsynaptic scaffold protein forms part of a complex with c-Abl and NR1 (Fig. 4A)" - "c-Abl is enriched in synaptosomal and PSD fractions from adult rat brain (Fig. 4C), validating the postsynaptic distribution of c-Abl in vivo" - "In total brain homogenate and synaptosomal fraction 1, c-Abl was coimmunoprecipitated with PSD-95 and vice versa (Fig. 4D).". Experimental description: - "Rat hippocampal cultures were prepared as described..." - "For postsynaptic density (PSD) isolation, the method of Carlin et al. (1980) was slightly modified. Briefly, the telencephalon of 10 male Sprague Dawley rats were dissected..."
Gene products: Abl1

Annotated activities:
1. activity of Abl1 [cell-based assay, confocal microscopy, direct assay, immunodetection assay, over expression analysis, pharmacological assay: PMID 20220006]
   occurs in: postsynaptic density (part of glutamatergic synapse (part of hippocampal formation)) [PMID 20220006]